Adam10
Organism: Mus musculus
Protein name: Disintegrin and metalloproteinase domain-containing protein 10

Receptors in cell-cell communication lists:
Axl (Tyrosine-protein kinase receptor UFO): listed by Baccin 2020, Cain 2020, CellTalkDB, LIANA mouse consensus, OmniPath ligrecextra, Skelly 2018; membrane ligand; curators' verdict: incorrect; PMID 16227584, 7822279
Epha3 (Ephrin type-A receptor 3): listed by Baccin 2020, Cain 2020, CellTalkDB, ConnectomeDB2025, LIANA mouse consensus, Skelly 2018; inferred from the human pair; membrane ligand; curators' verdict: not expressed; PMID 23108669, 16239146, 19823572
Cadm1 (Cell adhesion molecule 1): listed by CellTalkDB, LIANA mouse consensus; PMID 22172944
Gpnmb (Transmembrane glycoprotein NMB): listed by CellTalkDB, LIANA mouse consensus; PMID 29519253
Il6ra (Interleukin-6 receptor subunit alpha): listed by CellTalkDB, LIANA mouse consensus; PMID 21454673
Notch1 (Neurogenic locus notch homolog protein 1): listed by CellTalkDB, LIANA mouse consensus; PMID 19726682, 24842903, 19704010
Tspan10 (Tetraspanin-10): listed by CellTalkDB, LIANA mouse consensus; PMID 30013551
Tspan14 (Tetraspanin-14): listed by CellTalkDB, LIANA mouse consensus; PMID 30013551
Tspan15 (Tetraspanin-15): listed by CellTalkDB, LIANA mouse consensus; PMID 30013551
Tspan17 (Tetraspanin-17): listed by CellTalkDB, LIANA mouse consensus; PMID 30013551
Tspan5 (Tetraspanin-5): listed by CellTalkDB, LIANA mouse consensus; PMID 30013551
A0A338P6A7: listed by OmniPath ligrecextra; PMID 16239146
Cd44 (CD44 antigen): listed by LIANA mouse consensus
Efna5 (Ephrin-A5): listed by ConnectomeDB2025; inferred from the human pair; PMID 16239146
Erbb2 (Receptor tyrosine-protein kinase erbB-2): listed by CellTalkDB; PMID 16627989
Fcer2a: listed by CellTalkDB; PMID 17072319
Itgav (Integrin alpha-V): listed by CellTalkDB; PMID 11462216
Lrp1 (Prolow-density lipoprotein receptor-related protein 1): listed by CellTalkDB; PMID 27503326
Met (Hepatocyte growth factor receptor): listed by LIANA mouse consensus
Notch2 (Neurogenic locus notch homolog protein 2): listed by LIANA mouse consensus
Notch3 (Neurogenic locus notch homolog protein 3): listed by CellTalkDB; PMID 24842903
Nrcam (Neuronal cell adhesion molecule): listed by LIANA mouse consensus
Trem2 (Triggering receptor expressed on myeloid cells 2): listed by LIANA mouse consensus
Tspan12 (Tetraspanin-12): listed by LIANA mouse consensus